Olfr1218 (MGI:MGI:3031052)
Organism: Mus musculus
Type: Gene Ontology causal activity model

Annotated activities:
- Or4c113 acts causally upstream of or within sensory perception of smell [PMID 14611657]
- Or4c113 acts causally upstream of or within G protein-coupled receptor signaling pathway [PMID 14611657]
- Or4c113 has olfactory receptor activity [PMID 14611657]
Other statements:
- Or4c113 (located in membrane) [PMID 14611657]